NR1I2 (Homo sapiens): relations recorded in Comparative Toxicogenomics Database (part 2 of 2)
This database curates links between chemicals and genes. Its gene-to-gene pairs are inferred by rule, often only because both genes are linked to the same chemical, so the cited papers may not show a direct effect.

NR1I2 is affected by 4'-epidoxorubicin [PMID 29356861]; 4,4'-sulfonyldiphenol [PMID 31601247]; 4-(5,6,7,8-tetrahydroimidazo[1,5-a]pyridin-5-yl)benzonitrile; 4-Methyl-3-penten-2-one, 9CI; 4-bromophenyl 2,4-dibromophenyl ether [PMID 25680588]; 4-chloro-3,5-dimethylphenol; 4-hydroxy-3-(2-hydroxy-3-oxo-1-phenylbutyl)-2H-chromen-2-one; 4-hydroxy-3-[1-(4-hydroxyphenyl)-3-oxobutyl]-2H-chromen-2-one; 4-hydroxyphenyl retinamide [PMID 16632523]; 4-nonylphenol [PMID 16013040, 17483497, 25680588]; 4-octylphenol [PMID 20024649]; 4-tert-butylphenol; 4-tert-octylphenol; 5,7-dihydroxy-4'-methoxyflavone [PMID 25455453, 29933105]; 5-aza-2'-deoxycytidine [PMID 23137910]; 5-iodo-2'-deoxyuridine [PMID 25455453]; 5alpha-pregnane-3,20-dione; 6-propyl-2-thiouracil; 7,12-dimethyltetraphene; 8-Br-cAMP [PMID 22079614]; 9-cis-retinal [PMID 16632523]; 9-cis-retinoic acid [PMID 16632523]; 9-phenanthrol; Acetyl tributyl citrate [PMID 21742782]; Aflatoxin B2 alpha [PMID 30157460].
NR1I2 is affected by Aflatoxin G1 [PMID 21641981]; Anilofos; Benfuresate; Bensulide [PMID 20143881]; Benzo[a]pyrene-7,8-diol; Benzyl parahydroxybenzoate [PMID 31472229]; Besigomsin; Bisphenol A diglycidyl ether; Bisphenol B [PMID 22214767, 30582956, 30951782, 31195007]; Bromadiolone; Bromophos-ethyl; Bromperidol [PMID 25455453]; Butamifos; Butylbenzyl phthalate [PMID 27551952]; Butylparaben [PMID 31472229]; CHIR 99021; Chlomethoxyfen; Chlorobenzilate; Chloromethyl methyl ether; Cryptotanshinone [PMID 18805405]; DDD; DDE [PMID 25680588]; DDT [PMID 15548381, 25028461, 25680588]; Decamethylcyclopentasiloxane [PMID 25680588]; Dichlofenthion.
NR1I2 is affected by Dicyclohexyl phthalate [PMID 34851150]; Diisodecyl phthalate; Diphenolic acid; Dithiopyr; Docetaxel [PMID 20041327]; EPN; Enterolactone [PMID 15885729]; Ethalfluralin [PMID 20143881]; Flumetralin; Ginkgolide A [PMID 19034627]; Glucose [PMID 21682256, 22363694, 36156098]; Heptachlor epoxide; Hydrastine [PMID 25455453]; Hypaconitine [PMID 30303438]; Indanofan; Isobutylparaben [PMID 31472229]; Isoetharine [PMID 25455453]; Isradipine [PMID 27732883]; Itraconazole [PMID 17998298, 28390928]; MC-4379; Maleic hydrazide [PMID 25028461]; Medazepam [PMID 20080160]; Melengestrol acetate; Mesaconitine [PMID 30303438]; Mitotane [PMID 23179081, 25542188, 31312845].
NR1I2 is affected by Nonylphenol; Norgestrel; Omeprazole [PMID 25680588, 26187274, 27732639]; Oxadiazon [PMID 16565514]; PCB138 [PMID 22664347, 23770461, 24812009]; Phenoxybenzamine [PMID 31312845]; Piperophos; Pretilachlor [PMID 16565514]; Resveratrol [PMID 17210444, 21524698, 25455453, 26616219, 29933105]; Riluzole [PMID 25455453]; Rosiglitazone [PMID 31233785]; Schizandrin A; Tanshinone I [PMID 18805405]; Testosterone propionate; Tetrachlorobisphenol A [PMID 30951782]; Thiazopyr [PMID 20143881]; Thiobencarb; Thymophthalein; Thyroxine [PMID 25455453]; Trenbolone acetate; Tributyl citrate [PMID 21742782]; Triphenylethylene; Triptolide [PMID 35678845]; Tris(2-ethylhexyl) phosphate [PMID 24051214]; U0126 [PMID 24819614].
NR1I2 is affected by Verapamil [PMID 25455453]; Vincristine [PMID 20041327]; Vitamin D metabolite [PMID 15885729]; acetochlor; aconitine [PMID 30303438]; actinomycin D [PMID 26341324]; adenine arabinoside [PMID 25455453]; afimoxifene [PMID 15885729]; aflatoxin B1 [PMID 20106945, 21641981, 21994236, 27153756]; aflatoxin M1 [PMID 21641981]; alachlor [PMID 16565514]; aldrin [PMID 15548381]; all-trans-retinoic acid [PMID 16632523, 25455453]; allyl isothiocyanate [PMID 25069801]; alpha-hexachlorocyclohexane [PMID 25680588]; alpha-santonin [PMID 25455453]; alpha-tocotrienol [PMID 15269186]; amide; aminoglutethimide [PMID 21068194]; amphetamine [PMID 21402137]; androst-4-ene-3,17-dione; apazone [PMID 25455453]; apigenin [PMID 25455453]; atazanavir sulfate [PMID 32152650]; atorvastatin [PMID 26616219].
NR1I2 is affected by azinphos-methyl; azoxystrobin; beclomethasone [PMID 21068194]; benfluralin [PMID 20143881]; benidipine [PMID 27732883]; bensulfuron-methyl [PMID 22206814]; benzo[a]pyrene [PMID 27901495, 30157460, 32234424]; benzo[a]pyrene diol epoxide I; benzo[c]phenanthrene; berberine [PMID 21524698]; bergomottin [PMID 21924250]; beta-carotene [PMID 15949683, 16632523]; beta-hexachlorocyclohexane; beta-naphthoflavone [PMID 25680588]; beta-tocotrienol [PMID 15269186]; bezafibrate; bicalutamide; bifenthrin [PMID 19249324, 29554630]; bilirubin IXalpha [PMID 18706437]; biochanin A; bioresmethrin [PMID 19249324]; biphenyl-2-ol; biphenyl-4-ol; bis(2-ethylhexyl) phthalate [PMID 11581012, 17003290, 22206814, 23899473, 27551952, 31163220 and 1 more]; bisphenol A [PMID 11581012, 15650019, 20024649, 21227907, 22214767, 24793377 and 10 more].
NR1I2 is affected by bisphenol A dimethacrylate; bitertanol; brefeldin A [PMID 25616597]; bromocresol purple; bromothymol blue; bromuconazole; budesonide [PMID 25455453]; bupirimate [PMID 16565514, 21924250]; butafenacil [PMID 22206814]; butamben [PMID 12198127]; butein [PMID 29933105]; butoconazole [PMID 25455453]; calcitriol [PMID 22687401]; camptothecin [PMID 29356861]; captan [PMID 25028461]; carbamazepine [PMID 12065438, 17112801, 25680588, 28728110]; carbamazepine-10,11-epoxide [PMID 17112801]; carbaryl [PMID 22310298]; cerivastatin [PMID 15802384]; cetylpyridinium [PMID 28728110]; chenodeoxycholic acid [PMID 27871908, 32152650, 33819548]; chlordecone [PMID 15548381]; chlorfenvinfos [PMID 25028461]; chlornitrofen; chloropropylate.
NR1I2 is affected by chlorothalonil [PMID 20143881]; chlorpromazine [PMID 15924885]; chlorpropham [PMID 25028461]; chlorpyrifos [PMID 15548381, 26998704, 28728110, 36893891]; chlorpyrifos-methyl; cholic acid [PMID 27871908]; chrysin; cimetidine [PMID 22733800]; cinchocaine [PMID 25455453]; cisplatin [PMID 15650019]; clemizole [PMID 31312845]; clobetasol [PMID 25455453]; clomiphene [PMID 25455453]; clonazepam; clorgyline [PMID 25455453]; clotrimazole [PMID 11836020, 12049174, 12065438, 15548381, 16919048, 17998298 and 5 more]; clozapine [PMID 21402137]; colforsin daropate hydrochloride [PMID 27732639, 29933105]; copper(II) sulfate [PMID 19549813]; corticosterone [PMID 11581012, 12072427]; coumaphos; coumestrol [PMID 29933105]; curcumin [PMID 17210444, 29933105]; cyclophosphamide [PMID 20041327]; cyclosporin A [PMID 19770486, 20106945, 24973091, 25562108, 27989131, 32152650 and 2 more].
NR1I2 is affected by cyfluthrin [PMID 19249324, 22206814]; cyhalothrin [PMID 19249324, 25028461]; cypermethrin [PMID 15548381, 22206814, 22310298]; cyproconazole [PMID 29995386]; cyprodinil [PMID 25028461, 28728110]; cyproterone acetate; daidzein; decabromodiphenyl ether [PMID 17324954, 25680588]; dehydroepiandrosterone; delta-hexachlorocyclohexane; delta-tocotrienol [PMID 15269186]; deltamethrin [PMID 19249324]; deoxycholic acid [PMID 27871908, 32152650, 33819548]; dexamethasone [PMID 12065438, 12695351, 15102944, 18332045, 18473823, 19022236 and 12 more]; diazepam [PMID 21402137]; diazinon [PMID 28728110]; dibenzo[a,l]pyrene; dibutyl phthalate [PMID 15901914, 21227907, 21742782, 36893891]; diclofenac [PMID 19022234, 28728110]; dicloxacillin [PMID 25455453]; dicofol; dieldrin [PMID 12049174, 12417264, 15548381, 25028461, 25680588]; diethyl phthalate [PMID 21227907]; diethylstilbestrol; difenoconazole [PMID 33575850].
NR1I2 is affected by diflubenzuron [PMID 16565514]; dihydroergotamine [PMID 25455453]; diisobutyl phthalate [PMID 21227907]; diisononyl phthalate [PMID 27551952]; dilazep [PMID 25455453]; dimethomorph; dimethylarsinous acid [PMID 19084030]; diniconazole; dioxygen [PMID 19695866]; dipentyl phthalate; diphenylamine [PMID 25028461]; disopyramide [PMID 25455453]; disulfiram; diuron [PMID 28728110]; dodecylamine; doxorubicin [PMID 29356861]; econazole [PMID 17998298]; endosulfan [PMID 12417264, 15548381, 25680588, 28673560, 29391264]; endrin [PMID 15548381]; enilconazole [PMID 16565514, 17438109, 25028461, 29973476]; equilin; erlotinib hydrochloride; estriol; estrone; ethanol [PMID 24853400, 34217791].
NR1I2 is affected by ethion [PMID 25028461]; ethotoin; ethoxyquin [PMID 25455453]; ethylparaben [PMID 31472229]; eticlopride(1+) [PMID 25455453]; etidronic acid [PMID 25455453]; etofenprox; etoposide [PMID 25455453]; eugenol [PMID 29933105]; farglitazar; felodipine [PMID 27732639, 27732883]; fenamiphos [PMID 23611293]; fenarimol [PMID 16565514]; fenbuconazole [PMID 16565514]; fenhexamid [PMID 25028461]; fenitrothion [PMID 25028461]; fenofibrate; fenthion; fentin chloride; fenvalerate [PMID 15548381, 19249324, 22206814, 26921727]; fexofenadine [PMID 20869355]; finasteride [PMID 21068194]; fipronil [PMID 16565514, 20143881, 27091632, 28728110]; fisetin [PMID 29933105]; flavonol [PMID 26238175].
NR1I2 is affected by fluconazole [PMID 17438109]; flucythrinate; fludioxonil [PMID 25028461, 33575850]; flufenacet [PMID 20143881, 23611293]; flunisolide [PMID 21068194]; fluoranthene; flutamide [PMID 20041327, 28728110, 32682830]; fluticasone [PMID 21068194]; flutolanil; fluvalinate; fluvastatin [PMID 15802384]; fulvestrant [PMID 15885729, 31601247]; galangin [PMID 26238175]; genistein [PMID 28728110, 29933105]; ginkgolide B [PMID 19034627, 26775663]; glimepiride [PMID 25455453]; glycochenodeoxycholic acid [PMID 32152650, 33819548]; glycocholic acid [PMID 32152650, 33819548]; glycodeoxycholic acid [PMID 32152650, 33819548]; glycyrrhizinic acid [PMID 22982774]; guggulsterone [PMID 12705905, 15075359, 25616597, 29933105]; heptachlor; hesperetin [PMID 25455453]; hexachlorocyclohexane [PMID 15548381, 25680588]; hexestrol.
NR1I2 is affected by hycanthone [PMID 25455453]; hydroxyflutamide; hydroxyitraconazole [PMID 17438109]; hyperforin [PMID 15856409, 26187274, 26920453]; ifosfamide [PMID 20041327]; imazamox [PMID 23611293]; imipenem hydrate [PMID 25455453]; indole-3-acetamide [PMID 33002526]; indoprofen [PMID 25455453]; iprobenfos; iprodione [PMID 25028461]; isofenphos; isoliquiritigenin [PMID 29933105]; isopimpinellin [PMID 18692084]; isoprothiolane; isoproturon [PMID 16565514, 22310298]; isorhamnetin; isotretinoin [PMID 16632523, 25455453]; isoxaben [PMID 20143881]; isoxazoles [PMID 26187274]; kaempferol [PMID 19034627, 25455453, 26238175, 29933105]; ketoconazole [PMID 12072427, 16608920, 16819505, 17438109, 17998298, 18583127 and 10 more]; lansoprazole [PMID 25455453]; leflunomide [PMID 25455453]; leptophos.
NR1I2 is affected by levonorgestrel; lidocaine [PMID 25455453]; lignan [PMID 15885729]; linuron [PMID 25028461]; lithocholic acid [PMID 21977915, 22561792, 27871908]; loperamide [PMID 20869355]; lovastatin; mecarbam; medroxyprogesterone acetate [PMID 15650019]; mefenacet; mefenamic acid [PMID 28728110]; megestrol [PMID 21068194]; menaquinone [PMID 22023334]; menaquinone-4 [PMID 31843813]; mephenytoin; mephobarbital; mestranol; metconazole; metformin; methidathion [PMID 25028461]; methoxsalen [PMID 17003103, 25455453]; methoxychlor [PMID 15548381, 25680588]; methylarsonous acid [PMID 19084030]; methyltestosterone; metolachlor [PMID 16565514, 28728110].
NR1I2 is affected by metolazone [PMID 25455453]; metyrapone [PMID 16919048]; mevastatin; miconazole [PMID 16608920, 17438109, 17998298, 27732639, 28259787]; midazolam [PMID 20080160]; mifepristone [PMID 15456840, 26187274]; mono(2-ethylhexyl) phthalate [PMID 27551952]; monobenzone [PMID 25455453]; monobenzyl phthalate [PMID 27551952]; monocrotaline [PMID 32682830]; monocrotophos [PMID 22733800]; mycophenolic acid [PMID 25455453]; nabumetone [PMID 25455453]; nafcillin [PMID 25455453]; napropamide [PMID 20143881, 23611293]; nefazodone [PMID 32152650]; nicardipine [PMID 25455453]; nifedipine; nilutamide; nimodipine [PMID 21068194, 25455453]; nitrofen; norethisterone; notoginsenoside R1; ochratoxin A [PMID 26341324, 30291945, 32659470]; octamethylcyclotetrasiloxane [PMID 25680588].
NR1I2 is affected by okadaic acid [PMID 22206814, 26921727]; orlistat [PMID 20599501]; oryzalin; oxiconazole [PMID 17438109, 17998298]; oxybenzone; oxybuprocaine [PMID 25455453]; p-tert-Amylphenol; paclitaxel [PMID 12065438, 15650019, 16819505, 20041327]; paracetamol [PMID 21420995, 29067470, 33819548]; paraquat [PMID 26196221, 34681664]; parathion [PMID 26196221]; parathion-methyl; parthenolide [PMID 25455453]; pazopanib [PMID 29356861]; penconazole [PMID 25028461]; pencycuron; pendimethalin; pentachloronitrobenzene; pentobarbital; perfluorobutanesulfonic acid [PMID 35337807]; perfluorobutyric acid [PMID 28115241, 35337807]; perfluorodecanoic acid [PMID 28115241, 35337807]; perfluorododecanoic acid [PMID 28115241]; perfluoroheptanoic acid [PMID 28115241, 35337807]; perfluorohexanesulfonic acid [PMID 21705711, 35337807].
NR1I2 is affected by perfluorohexanoic acid [PMID 28115241, 35337807]; perfluorononanoic acid [PMID 28115241]; perfluorooctane-1-sulfonic acid [PMID 28115241, 32253466]; perfluorooctanesulfonamide [PMID 35337807]; perfluorooctanoic acid [PMID 18281256, 25868421, 28115241, 30508572, 30685356, 30711707 and 2 more]; perfluoropentanoic acid [PMID 35337807]; perfluoroundecanoic acid [PMID 35337807]; permethrin [PMID 16565514, 19249324, 22206814, 31312845]; phenanthrene; phenobarbital [PMID 12065438, 15548381, 16857725, 19084549, 21924250, 23091169 and 2 more]; phenolphthalein; phenthoate; phenytoin [PMID 12065438, 21402137, 23611293]; phosalone [PMID 25028461]; phoxim; phthalic acid [PMID 15650019, 27551952]; picoxystrobin [PMID 28728110]; pimecrolimus [PMID 29356861]; pioglitazone [PMID 31233785]; piperine [PMID 23707768, 25455453]; polyphenol [PMID 21682256]; prallethrin; pregnenolone [PMID 15650019]; pregnenolone 16alpha-carbonitrile [PMID 12370413, 14742670, 15456840, 15710363, 16267138, 16819505 and 16 more]; procaine [PMID 25455453].
NR1I2 is affected by prochloraz [PMID 16565514]; procymidone [PMID 25028461]; progesterone [PMID 15650019]; prometryn; propanil; propaphos; propargite [PMID 25028461]; propiconazole [PMID 16565514, 28259787, 28728110, 29420809, 36291160]; propranolol [PMID 28259787]; propylparaben; propyzamide; prothiofos; pterostilbene; pyrene; pyrethrins; pyridaben; pyridaphenthion; pyrimethanil [PMID 25028461]; quercetin [PMID 19034627, 26238175, 29933105]; quinalphos; quinoxyfen [PMID 25028461]; reserpine; rifabutin [PMID 37285043]; rifampicin [PMID 11581012, 11836020, 12065438, 12072427, 12417264, 14636322 and 76 more]; rifaximin [PMID 21599020, 22291955, 27506419, 30408883].
NR1I2 is affected by risperidone [PMID 21402137]; ritonavir; secobarbital [PMID 21068194]; sedaxane [PMID 29244179]; silibinin [PMID 29933105]; simvastatin [PMID 15802384, 24204015]; skatole [PMID 28571685, 32092453]; sodium arsenite [PMID 15833926, 19084030, 19822182, 29301061, 29361514, 37682722]; spironolactone; steviol; stilbene oxide; sulconazole [PMID 31312845]; sulfamethazine [PMID 12065438]; sulfinpyrazone [PMID 12065438]; sulfluramid [PMID 35337807]; sulforaphane [PMID 21402137, 21871945, 29356861, 29933105]; tamarixetin; tamoxifen [PMID 20041327]; tartrazine [PMID 33819548]; taurocholic acid [PMID 18706437, 27160211]; tebuconazole [PMID 28728110, 29420809, 36291160]; terbufos; terbutryn; terbutylazine [PMID 28728110]; tetrachlorvinphos.
NR1I2 is affected by tetramethrin [PMID 19249324]; thalidomide [PMID 28496040]; thapsigargin [PMID 25616597]; thiabendazole [PMID 25455453]; tiaprofenic acid [PMID 25455453]; tiracizine; tiratricol [PMID 25455453]; tolclofos-methyl; tolylfluanid [PMID 25028461]; topiramate [PMID 14636322]; toxaphene [PMID 16565514, 25680588]; tralomethrin; trans-cinnamic acid; triadimefon [PMID 25028461]; tributyl phosphate [PMID 24051214, 26778350]; tributylstannane; trichostatin A [PMID 26883953]; triclosan [PMID 15885729, 23899473, 26921727, 28728110, 34681664]; triflumizole; trifluralin; trifluridine [PMID 25455453]; triforine; trimethobenzamide [PMID 25455453]; triphenyl phosphate [PMID 24051214, 26778350, 28728110]; tris(2-butoxyethyl) phosphate [PMID 24051214, 26778350, 29024780].
NR1I2 is affected by triticonazole; troglitazone; troleandomycin; tryptamine [PMID 33002526]; tryptophol [PMID 33002526]; urethane [PMID 28818685]; ursodeoxycholic acid [PMID 18687751, 18706437, 25582706]; valproic acid [PMID 15901671, 25084468, 27765674, 29154799, 29501571, 33901630]; vincaleukoblastine [PMID 20041327]; vinclozolin [PMID 25680588]; warfarin [PMID 30963258]; zearalenone [PMID 15569515, 36893891].
NR1I2 is in a complex with ABCB1; CEBPB; CYP24A1; CYP27A1; CYP2A6; CYP2C8; CYP3A4; FGF21; HDAC3; HNF4A; MED1; NCOA1 [PMID 12909012, 14681455]; NCOA2; NCOA3; NCOR1; NCOR2; RXRA [PMID 14681455, 23602807]; SGK2.